Psmb10: innate immunity interactions
Curated in InnateDB. Organism: Mus musculus.

- Psmb10 interacts with Irf8 (physical association; Psmb10 dna). chromatin immunoprecipitation array, macrophage, ascites, PMID 21731497